Organism: Listeria welshimeri serovar 6b (strain ATCC 35897 / DSM 20650 / CCUG 15529 / CIP 8149 / NCTC 11857 / SLCC 5334 / V8)

Member: tRNA (guanine-N(7)-)-methyltransferase, gene trmB (lwe1631), UniProt A0AJ67, EC 2.1.1.33
  guanosine(46) in tRNA + S-adenosyl-L-methionine = N(7)-methylguanosine(46) in tRNA + S-adenosyl-L-homocysteine [RHEA:42708]
  Evidence for the pathway: by sequence model

Pathway: N(7)-methylguanine-tRNA biosynthesis (trna modification) in Listeria welshimeri serovar 6b (strain ATCC 35897 / DSM 20650 / CCUG 15529 / CIP 8149 / NCTC 11857 / SLCC 5334 / V8).
